Caption: Illustration of the mechanism of MLE pathway involved in the bile stress response in L. paracasei L9. MH-, monoanionic L-malate; LH, L-lactic acid; MLE, malolactic enzyme. (A) L. paracasei L9 under bile stress without L-malic acid; (B) L. paracasei L9 under bile stress with L-malic acid.
Paper: Global Transcriptomic Analysis and Function Identification of Malolactic Enzyme Pathway of Lactobacillus paracasei L9 in Response to Bile Stress. Xiayin Ma, et al. Front Microbiol. 2018;9:1978. PMC6119781, F7
Pathway figure: Illustration of the mechanism of MLE pathway involved in the bile stress response in L
